VEPH1
Type: protein
Organism: Homo sapiens
Identifier: Q14D04
Protein name: Ventricular zone-expressed PH domain-containing protein homolog 1

Curated causal relations that act on it:
LATS1 (Serine/threonine-protein kinase LATS1) represses the expression of VEPH1 by transcriptional regulation (indirect).
  Evidence (PMID 22055343; Homo sapiens, neuron; In the neuronal differentiation): Melted represses warts transcription to disrupt hippo pathway activity and specify rh5 fate wts and melt repress each other s transcription in a double negative, bistable feedback loop that directs robust expression of either rh5 or rh6 in r8

LATS1/2 (protein family: LATS1, LATS2) represses the expression of VEPH1 by transcriptional regulation (indirect).
  Evidence (PMID 22055343; Homo sapiens, neuron; In the neuronal differentiation): Melted represses warts transcription to disrupt hippo pathway activity and specify rh5 fate wts and melt repress each other s transcription in a double negative, bistable feedback loop that directs robust expression of either rh5 or rh6 in r9

LATS2 (Serine/threonine-protein kinase LATS2) represses the expression of VEPH1 by transcriptional regulation (indirect).
  Evidence (PMID 22055343; Homo sapiens, neuron; In the neuronal differentiation): Melted represses warts transcription to disrupt hippo pathway activity and specify rh5 fate wts and melt repress each other s transcription in a double negative, bistable feedback loop that directs robust expression of either rh5 or rh6 in r9